AIR1 (SGD:S000001341)
GO-CAM causal activity model. Organism: Saccharomyces cerevisiae S288C.

Annotated activities:
- AIR1 acts in TRAMP-dependent tRNA surveillance pathway [direct assay: PMID 15828860]
- AIR1 acts in nuclear polyadenylation-dependent rRNA catabolic process [genetic interaction: PMID 15935758]
- AIR1 acts in nuclear polyadenylation-dependent CUT catabolic process [genetic interaction: PMID 18591258]
- AIR1 acts in nuclear polyadenylation-dependent snRNA catabolic process [genetic interaction: PMID 15935758]
- AIR1 acts in nuclear polyadenylation-dependent snoRNA catabolic process [genetic interaction: PMID 15935758]
- AIR1 acts in nuclear mRNA surveillance of mRNA 3'-end processing [genetic interaction: PMID 17410208]
- AIR1 has zinc ion binding [automatically integrated combinatorial: PMID 30358795]
Other statements:
- AIR1 (contributes to poly(A) RNA polymerase activity) [direct assay: PMID 15935759]
- AIR1 (located in nucleolus) [direct assay: PMID 11489916]
- AIR1 (part of TRAMP complex) [direct assay: PMID 15935759]
- poly(A) RNA polymerase activity